Caption: Biosynthetic pathway of 1 and 2 in A. nidulans A1145.
Paper: Activation of a Silent Polyketide Synthase SlPKS4 Encoding the C7-Methylated Isocoumarin in a Marine-Derived Fungus Simplicillium lamellicola HDN13-430. Jing Yu, et al. Mar Drugs. 2023 Sep;21(9):490. PMC10532586, F4
Pathway figure: Activation of a Silent Polyketide Synthase SlPKS4 Encoding the C7-Methylated Isocoumarin in a Marine-Derived Fungus Simplicillium lamellicola HDN13-430
